Saccharomyces cerevisiae S288C: enzymatic reactions outside pathways, EC 1.16

Source: YeastCyc

Reactions:
- 2 Cu2+ + NADPH => 2 Cu+ + NADP+ + H+ (EC 1.16.1.9; RXN3O-9888)
   enzyme: cupric reductase, encoded by FRE1 (YLR214W), FRE2 (YKL220C)
- 2 ferric (2,3-dihydroxybenzoylserine)3 + NADPH + 11 H+ => 2 Fe2+ + 2 (2,3-dihydroxybenzoylserine)3 + NADP+ (EC 1.16.1.9; RXN0-6941)
   enzyme: putative ferric-chelate reductase, encoded by FRE5 (YOR384W), FRE7 (YOL152W), FRE6 (YLL051C)
   enzyme: ferric-chelate reductase, encoded by FRE4 (YNR060W)
   enzyme: ferric reductase, encoded by FRE3 (YOR381W)
- 4 Fe2+ + 4 H+ + oxygen => 4 Fe3+ + 2 H2O (EC 1.16.3.1; RXN0-1483)
   enzyme: ferroxidase, encoded by FET3 (YMR058W), FET5 (YFL041W)
- 2 siderophore-bound Fe(III) + NADH => 2 siderophore-bound Fe(II) + NAD+ + H+ (EC 1.16.1.7; FERRIC-CHELATE-REDUCTASE-RXN)
   enzyme: putative ferric-chelate reductase, encoded by FRE8 (YLR047C), FRE6 (YLL051C)
   enzyme: Ferric REductase, encoded by FRE7 (YOL152W), FRE5 (YOR384W), FRE4 (YNR060W)
   enzyme: ferric reductase, encoded by FRE3 (YOR381W)
- 2 siderophore-bound Fe(III) + NADPH + H+ => 2 Fe2+ + 2 siderophore + NADP+ (EC 1.16.1.9; RXN0-6555)
   enzyme: putative ferric-chelate reductase, encoded by FRE5 (YOR384W), FRE7 (YOL152W), FRE6 (YLL051C)
   enzyme: ferric-chelate reductase, encoded by FRE4 (YNR060W)
   enzyme: ferric reductase, encoded by FRE2 (YKL220C), FRE1 (YLR214W), FRE3 (YOR381W)
